Organism: Ehrlichia canis (strain Jake)

Member: Elongation factor P, gene efp (Ecaj_0301), UniProt Q3YSG0
  Location: Cytoplasm
  Function: Involved in peptide bond synthesis. Stimulates efficient translation and peptide-bond synthesis on native or reconstituted 70S ribosomes in vitro. Probably functions indirectly by altering the affinity of the ribosome for aminoacyl-tRNA, thus increasing their reactivity as acceptors for peptidyl transferase.
  Evidence for the pathway: by sequence model

Pathway: polypeptide chain elongation (protein biosynthesis) in Ehrlichia canis (strain Jake).
